N-(3-(aminomethyl)benzyl)acetamidine
Rattus norvegicus, Comparative Toxicogenomics Database, MeSH C104820

N-(3-(aminomethyl)benzyl)acetamidine results in decreased activity of protein:
- Nos2 (PMID 16461118)

Interactions in context:
- N-(3-(aminomethyl)benzyl)acetamidine inhibits the reaction [Lipopolysaccharides results in decreased activity of CYP1A1 protein] (PMID 15542068)
- N-(3-(aminomethyl)benzyl)acetamidine inhibits the reaction [Lipopolysaccharides results in decreased activity of CYP1A2 protein] (PMID 15542068)
- N-(3-(aminomethyl)benzyl)acetamidine inhibits the reaction [Oxidopamine results in increased expression of HMOX1 protein] (PMID 21397656)
- LEPR gene mutant form results in increased susceptibility to N-(3-(aminomethyl)benzyl)acetamidine (PMID 30689673)
- N-(3-(aminomethyl)benzyl)acetamidine inhibits the reaction [Indomethacin results in increased activity of MPO protein] (PMID 11713966)
- N-(3-(aminomethyl)benzyl)acetamidine inhibits the reaction [Trinitrobenzenesulfonic Acid results in increased activity of MPO protein] (PMID 11504810)
- N-(3-(aminomethyl)benzyl)acetamidine inhibits the reaction [Lipopolysaccharides results in increased expression of NOS2] (PMID 19951519, 20497644)
- N-(3-(aminomethyl)benzyl)acetamidine inhibits the reaction [Lipopolysaccharides results in increased expression of NOS2 protein] (PMID 20549418)
- N-(3-(aminomethyl)benzyl)acetamidine inhibits the reaction [Potassium Cyanide results in increased expression of NOS2 protein] (PMID 16933320)
- [N-(3-(aminomethyl)benzyl)acetamidine results in decreased activity of NOS2 protein] which results in increased susceptibility to endothelium-dependent hyperpolarization factor (PMID 20035746)

Effects on cell and tissue processes:
- N-(3-(aminomethyl)benzyl)acetamidine inhibits the reaction [Potassium Cyanide results in increased cell death], in Mesencephalon, Cells, Cultured (PMID 16933320)
- N-(3-(aminomethyl)benzyl)acetamidine inhibits the reaction [Potassium Cyanide results in increased membrane lipid catabolic process], in Mesencephalon, Cells, Cultured (PMID 16933320)
- N-(3-(aminomethyl)benzyl)acetamidine results in decreased positive regulation of protein ubiquitination, in Astrocytes, Cells, Cultured (PMID 23061969)
- [LEPR gene mutant form results in increased susceptibility to N-(3-(aminomethyl)benzyl)acetamidine] promotes the reaction [Phenylephrine results in increased positive regulation of vasoconstriction], in Pulmonary Artery (PMID 30689673)
- N-(3-(aminomethyl)benzyl)acetamidine inhibits the reaction [Glycochenodeoxycholic Acid results in increased response to oxidative stress], in Hepatocytes (PMID 12006578)
